Colorectal cancer cells
Organism: Homo sapiens
Source: UniProt tissue, tissue

Members (6):
1. CCKBR, FAM98A, PRMT1, PTPRH, SLC35F5, WDR54